almotriptan
Type: synthetic organic, approved drug

Targets:
- 5-HT1B receptor [HTR1B] (agonist; pIC50 7.9; human; PMID 11134654)
- 5-HT1D receptor [HTR1D] (agonist; pIC50 7.9; human; PMID 11134654)